Source: MetaCyc pathway diagram

Processes:
1. 4-methylbenzaldehyde + H2O + NAD+ => 2 H+ + NADH + 4-toluenecarboxylate
   catalysed by: XylC
2. 2 H+ + p-xylene + O2 + 2 a reduced ferredoxin [iron-sulfur] cluster => H2O + 4-methylbenzyl alcohol + 2 an oxidized ferredoxin [iron-sulfur] cluster
   catalysed by: XylM [membrane]
3. NAD+ + 4-methylbenzyl alcohol => H+ + 4-methylbenzaldehyde + NADH
   catalysed by: XylB

Pathway name: 1,4-dimethylbenzene degradation to 4-methylbenzoate

Identifier: PWY-5429
